RHEA:25408: alpha,alpha-trehalose synthase

Enzyme classification: EC 2.4.1.245, alpha,alpha-trehalose synthase
Equation: ADP-alpha-D-glucose + D-glucose = alpha,alpha-trehalose + ADP + H(+)
Participants:
- ADP-alpha-D-glucose [ADP α-D-glucoside(2−)]: CHEBI:57498; formula C16H23N5O15P2, charge -2; SMILES Nc1ncnc2c1ncn2[C@@H]1O[C@H](COP(=O)([O-])OP(=O)([O-])O[C@H]2O[C@H](CO)[C@@H](O)[C@H](O)[C@H]2O)[C@@H](O)[C@H]1O
- D-glucose [D-glucopyranose]: CHEBI:4167; formula C6H12O6, charge 0; SMILES OC[C@H]1OC(O)[C@H](O)[C@@H](O)[C@@H]1O
- alpha,alpha-trehalose [α,α-trehalose]: CHEBI:16551; formula C12H22O11, charge 0; SMILES OC[C@H]1O[C@H](O[C@H]2O[C@H](CO)[C@@H](O)[C@H](O)[C@H]2O)[C@H](O)[C@@H](O)[C@@H]1O
- ADP [ADP(3−)]: CHEBI:456216; formula C10H12N5O10P2, charge -3; SMILES Nc1ncnc2c1ncn2[C@@H]1O[C@H](COP(=O)([O-])OP(=O)([O-])[O-])[C@@H](O)[C@H]1O
- H(+) [hydron]: CHEBI:15378; formula H, charge 1; SMILES [H+]
Reaction SMILES (left to right): NC1=NC=NC2=C1N=CN2[C@@H]1O[C@H](COP(=O)([O-])OP(=O)([O-])O[C@H]2O[C@H](CO)[C@@H](O)[C@H](O)[C@H]2O)[C@@H](O)[C@H]1O.OC[C@H]1OC(O)[C@H](O)[C@@H](O)[C@@H]1O>>OC[C@H]1O[C@H](O[C@H]2O[C@H](CO)[C@@H](O)[C@H](O)[C@H]2O)[C@H](O)[C@@H](O)[C@@H]1O.NC1=NC=NC2=C1N=CN2[C@@H]1O[C@H](COP(=O)([O-])OP(=O)([O-])[O-])[C@@H](O)[C@H]1O.[H+]
Status: approved, chemically balanced.
Gene Ontology function: GO:0102986 trehalose synthase activity
Cross-references: KEGG R08946
Specific form of: an NDP-alpha-D-glucose + D-glucose = alpha,alpha-trehalose + a ribonucleoside 5'-diphosphate + H(+) (RHEA:47416)

Literature: PMID:15364950
